PTPN12
Organism: Homo sapiens
Modification: phosphorylation
Protein name: Tyrosine-protein phosphatase non-receptor type 12

Substrates and sites (the sources may list a subunit or partner of the modifying enzyme):
1. ABL1: Tyr393 [SIGNOR; PMID 11163214]
2. GIT2: Tyr286 [SIGNOR; PMID 16317044]; Tyr392 [SIGNOR; PMID 16317044]; Tyr592 [SIGNOR; PMID 16317044]
3. INSR: Tyr999 [SIGNOR; PMID 10734133, 8454633]; Tyr1185 [SIGNOR; PMID 10734133, 8454633]; Tyr1189 [SIGNOR; PMID 10734133, 8454633]; Tyr1190 [SIGNOR; PMID 10734133]
4. JAK2: Tyr1007 [SIGNOR; PMID 11731619]; Tyr1008 [SIGNOR; PMID 11731619]
5. PSTPIP1: Tyr345 [SIGNOR; PMID 11711533]
6. PTK2: Tyr397 [REACH, SIGNOR; PMID 19595712]
7. PTK2B: Tyr402 [SIGNOR; PMID 11337490]; Tyr579 [SIGNOR; PMID 11337490]; Tyr580 [SIGNOR; PMID 11337490]
8. SHC1: Tyr349 [SIGNOR; PMID 8939605]; Tyr350 [SIGNOR; PMID 8939605]
9. SRC: Tyr419 [REACH, SIGNOR, Sparser; PMID 18482983, 19350555]
10. WAS: Tyr291 [SIGNOR; PMID 14707117]